tRNA guanosine-2'-O-methyltransferase TRM13 (TRM13, YOL125W, UniProt Q12383); also called tRNA [Gm4] methyltransferase, tRNA methylase 13

Organism: Saccharomyces cerevisiae S288C
EC: 2.1.1.225
Location: Cytoplasm. Nucleus
General function: Involved in methyltransferase activity
Specific function: Specifically methylates guanosine-4 in various tRNAs with a Gly(CCG), His or Pro signature

Metabolites
S-Adenosylhomocysteine; S-Adenosylmethionine

Gene Ontology
Function: methyltransferase activity; catalytic activity; transferase activity; transferase activity, transferring one-carbon groups
Process: cellular macromolecule metabolic process; RNA metabolic process; ncRNA metabolic process; tRNA metabolic process; tRNA processing; metabolic process; macromolecule metabolic process

References
PMID 8896265, PMID 9169874, PMID 14562095, PMID 14562106, PMID 17242307, PMID 18407956